Zinc (part 3 of 6)
Homo sapiens, Comparative Toxicogenomics Database, MeSH D015032

- GLRA1 protein binds to Zinc (PMID 16842826)
- GLRA1 protein mutant form results in decreased susceptibility to Zinc (PMID 16842826)
- [PCI 5002 co-treated with Zinc] results in increased expression of GMFB mRNA (PMID 18593933)
- [Zinc co-treated with Tetradecanoylphorbol Acetate] affects the expression of GNRHR mRNA (PMID 16979875)
- [PCI 5002 co-treated with Zinc] results in increased expression of GOLGA3 mRNA (PMID 18593933)
- [PCI 5002 co-treated with Zinc] results in increased expression of GPAT3 mRNA (PMID 18593933)
- [PCI 5002 co-treated with Zinc] results in increased expression of GPATCH2 mRNA (PMID 18593933)
- [PCI 5002 co-treated with Zinc] results in increased expression of GPBP1 mRNA (PMID 18593933)
- [PCI 5002 co-treated with Zinc] results in increased expression of GRB10 mRNA (PMID 18593933)
- [PCI 5002 co-treated with Zinc] results in increased expression of GRHL1 mRNA (PMID 18593933)
- [PCI 5002 co-treated with Zinc] results in increased expression of GRPEL1 mRNA (PMID 18593933)
- 2-(4-morpholinyl)-8-phenyl-4H-1-benzopyran-4-one inhibits the reaction [Zinc results in increased phosphorylation of GSK3B protein] (PMID 17513037)
- Wortmannin inhibits the reaction [Zinc results in increased phosphorylation of GSK3B protein] (PMID 17513037)
- GSN protein binds to Zinc (PMID 23896426)
- [PCI 5002 co-treated with Zinc] results in increased expression of GTF2H1 mRNA (PMID 18593933)
- [PCI 5002 co-treated with Zinc] results in increased expression of GZF1 mRNA (PMID 18593933)
- [PCI 5002 co-treated with Zinc] results in increased expression of H2AC6 mRNA (PMID 18593933)
- [PCI 5002 co-treated with Zinc] results in increased expression of H2BC8 mRNA (PMID 18593933)
- [PCI 5002 co-treated with Zinc] results in increased expression of H3-3B mRNA (PMID 18593933)
- [PCI 5002 co-treated with Zinc] results in increased expression of H3C2 mRNA (PMID 18593933)
- [PCI 5002 co-treated with Zinc] results in increased expression of H4C8 mRNA (PMID 18593933)
- [PCI 5002 co-treated with Zinc] results in increased expression of HAPSTR1 mRNA (PMID 18593933)
- HBA2 protein binds to Zinc (PMID 23896426)
- HBB protein binds to Zinc (PMID 23896426)
- N-isobutyl-N-(4-methoxyphenylsulfonyl)glycylhydroxamic acid inhibits the reaction [Zinc results in increased secretion of HBEGF protein] (PMID 12972402)
- [PCI 5002 co-treated with Zinc] results in increased expression of HBEGF mRNA (PMID 18593933)
- [Zinc co-treated with Tetradecanoylphorbol Acetate] affects the expression of HBEGF mRNA (PMID 16979875)
- [PCI 5002 co-treated with Zinc] results in increased expression of HBP1 mRNA (PMID 18593933)
- Zinc binds to and results in increased activity of HDAC1 protein (PMID 16439135)
- Zinc binds to and results in increased activity of HDAC4 protein (PMID 16439135)
- [PCI 5002 co-treated with Zinc] results in increased expression of HDAC5 mRNA (PMID 18593933)
- [PCI 5002 co-treated with Zinc] results in increased expression of HERC4 mRNA (PMID 18593933)
- [PCI 5002 co-treated with Zinc] results in increased expression of HERPUD1 mRNA (PMID 18593933)
- [PCI 5002 co-treated with Zinc] results in increased expression of HES4 mRNA (PMID 18593933)
- [Zinc co-treated with Copper] inhibits the reaction [Clioquinol results in increased expression of HIF1A protein] (PMID 16973622)
- Zinc inhibits the reaction [N,N,N',N'-tetrakis(2-pyridylmethyl)ethylenediamine results in increased stability of and results in increased expression of HIF1A protein] (PMID 16579968)
- [PCI 5002 co-treated with Zinc] results in increased expression of HMG20A mRNA (PMID 18593933)
- [PCI 5002 co-treated with Zinc] results in increased expression of HMGCS1 mRNA (PMID 18593933)
- 1,2-Dihydroxybenzene-3,5-Disulfonic Acid Disodium Salt inhibits the reaction [Zinc results in increased expression of HMOX1 mRNA] (PMID 22564156)
- Acetylcysteine inhibits the reaction [Zinc results in increased expression of HMOX1 mRNA] (PMID 22564156)
- Acetylcysteine inhibits the reaction [Zinc results in increased expression of HMOX1 protein] (PMID 22564156)
- Deferoxamine inhibits the reaction [Zinc results in increased expression of HMOX1 mRNA] (PMID 22564156)
- Deferoxamine inhibits the reaction [Zinc results in increased expression of HMOX1 protein] (PMID 22564156)
- MTF1 protein affects the reaction [[Zinc Sulfate results in increased abundance of Zinc] which results in increased expression of HMOX1 mRNA] (PMID 32661532)
- [PCI 5002 co-treated with Zinc] results in increased expression of HMOX1 mRNA (PMID 18593933)
- Zinc deficiency promotes the reaction [sodium arsenite results in increased expression of HMOX1 mRNA] (PMID 30635848)
- Zinc promotes the reaction [HSF1 protein binds to HMOX1 promoter] (PMID 17244614)
- [Zinc Sulfate results in increased abundance of Zinc] which results in increased expression of HMOX1 mRNA (PMID 32661532)
- Zinc inhibits the reaction [N,N,N',N'-tetrakis(2-pyridylmethyl)ethylenediamine results in decreased activity of HNF4A protein] (PMID 19637192)
- [PCI 5002 co-treated with Zinc] results in increased expression of HOMER1 mRNA (PMID 18593933)
- HP protein binds to Zinc (PMID 23896426)
- HPR protein binds to Zinc (PMID 23896426)
- [PCI 5002 co-treated with Zinc] results in increased expression of HPS5 mRNA (PMID 18593933)
- HPX protein binds to Zinc (PMID 23896426)
- Heparin inhibits the reaction [Zinc results in increased activity of HRG protein] (PMID 8690451)
- HRG protein binds to Zinc (PMID 23896426)
- [PCI 5002 co-treated with Zinc] results in increased expression of HRH1 mRNA (PMID 18593933)
- HRNR protein binds to Zinc (PMID 23896426)
- [PCI 5002 co-treated with Zinc] results in increased expression of HSD17B7 mRNA (PMID 18593933)
- Zinc promotes the reaction [HSF1 protein binds to HSPA1A enhancer] (PMID 16460681)
- Zinc promotes the reaction [HSF1 protein binds to HSPA1A promoter] (PMID 17244614)
- Zinc promotes the reaction [MTF1 protein binds to HSF1 protein] (PMID 16460681)
- [Thymic Factor, Circulating co-treated with Zinc] results in increased phosphorylation of HSP27 protein (PMID 12639846)
- [PCI 5002 co-treated with Zinc] results in increased expression of HSP90AA1 mRNA (PMID 18593933)
- [PCI 5002 co-treated with Zinc] results in increased expression of HSPA1A mRNA (PMID 18593933)
- HSPA1B gene SNP affects the abundance of Zinc (PMID 16513158)
- [PCI 5002 co-treated with Zinc] results in increased expression of HSPA1B mRNA (PMID 18593933)
- [PCI 5002 co-treated with Zinc] results in increased expression of HSPA1L mRNA (PMID 18593933)
- [PCI 5002 co-treated with Zinc] results in increased expression of HSPA4 mRNA (PMID 18593933)
- [PCI 5002 co-treated with Zinc] results in increased expression of HSPA4L mRNA (PMID 18593933)
- [PCI 5002 co-treated with Zinc] results in increased expression of HSPA5 mRNA (PMID 18593933)
- [PCI 5002 co-treated with Zinc] results in increased expression of HSPA6 mRNA (PMID 18593933)
- [PCI 5002 co-treated with Zinc] results in increased expression of HSPB1 mRNA (PMID 18593933)
- [PCI 5002 co-treated with Zinc] results in increased expression of HSPB8 mRNA (PMID 18593933)
- [PCI 5002 co-treated with Zinc] results in increased expression of HSPD1 mRNA (PMID 18593933)
- [PCI 5002 co-treated with Zinc] results in increased expression of HSPH1 mRNA (PMID 18593933)
- Zinc affects the reaction [IDE protein affects the degradation of IAPP protein] (PMID 24719342)
- [Zinc co-treated with Tetradecanoylphorbol Acetate] affects the expression of IBSP mRNA (PMID 16979875)
- Zinc deficiency promotes the reaction [Lipopolysaccharides results in increased expression of ICAM1 mRNA] (PMID 30635848)
- Zinc deficiency promotes the reaction [Lipopolysaccharides results in increased expression of ICAM1 protein] (PMID 30635848)
- Zinc inhibits the reaction [TNF protein results in increased secretion of ICAM1 protein] (PMID 16606632)
- [PCI 5002 co-treated with Zinc] results in increased expression of ID2 mRNA (PMID 18593933)
- [PCI 5002 co-treated with Zinc] results in increased expression of ID4 mRNA (PMID 18593933)
- [PCI 5002 co-treated with Zinc] results in increased expression of IDI1 mRNA (PMID 18593933)
- [PCI 5002 co-treated with Zinc] results in increased expression of IDI2-AS1 mRNA (PMID 18593933)
- [PCI 5002 co-treated with Zinc] results in increased expression of IER2 mRNA (PMID 18593933)
- [PCI 5002 co-treated with Zinc] results in increased expression of IER3 mRNA (PMID 18593933)
- [PCI 5002 co-treated with Zinc] results in increased expression of IER5 mRNA (PMID 18593933)
- IFNA1 protein affects the abundance of Zinc (PMID 16005709)
- IFNG protein results in decreased uptake of Zinc (PMID 19306086)
- [IFNG protein results in increased expression of SLC11A2 mRNA] which results in decreased uptake of Zinc (PMID 19306086)
- N,N,N',N'-tetrakis(2-pyridylmethyl)ethylenediamine inhibits the reaction [Zinc results in increased secretion of IFNG protein] (PMID 17150331)
- [Zinc co-treated with Lipopolysaccharides] results in increased expression of IFNG mRNA (PMID 16434472)
- Zinc deficiency affects the reaction [[Tetradecanoylphorbol Acetate co-treated with Ionomycin] results in increased expression of IFNG mRNA] (PMID 12812920)
- [PCI 5002 co-treated with Zinc] results in increased expression of IFRD1 mRNA (PMID 18593933)
- Zinc promotes the reaction [IGF1 protein binds to IGF1R protein] (PMID 9648927)
- Zinc promotes the reaction [IGF2 protein binds to IGF1R protein] (PMID 9648927)
- IGFALS protein binds to Zinc (PMID 23896426)
- [Zinc co-treated with Tetradecanoylphorbol Acetate] affects the expression of IGFBP5 mRNA (PMID 16979875)
- [Zinc co-treated with Tetradecanoylphorbol Acetate] affects the expression of IGFBP7 mRNA (PMID 16979875)
- IGH protein binds to Zinc (PMID 23896426)
- IGHA1 protein binds to Zinc (PMID 23896426)
- IGHG1 protein binds to Zinc (PMID 23896426)
- IGHG4 protein binds to Zinc (PMID 23896426)
- IGHM protein binds to Zinc (PMID 23896426)
- IGK protein binds to Zinc (PMID 23896426)
- IGKV1-17 protein binds to Zinc (PMID 23896426)
- IGKV3-20 protein binds to Zinc (PMID 23896426)
- IGKV3D-15 protein binds to Zinc (PMID 23896426)
- IGL protein binds to Zinc (PMID 23896426)
- [Zinc co-treated with Tetradecanoylphorbol Acetate] affects the expression of IGLL1 mRNA (PMID 16979875)
- IGLV3-21 protein binds to Zinc (PMID 23896426)
- Zinc results in increased localization of [IKBKB protein binds to NFKBIA protein] (PMID 17029595)
- [Zinc results in increased localization of [IKBKB protein binds to NFKBIA protein]] which results in increased expression of NFKB1 protein (PMID 17029595)
- N,N,N',N'-tetrakis(2-pyridylmethyl)ethylenediamine inhibits the reaction [Zinc results in decreased secretion of IL10 protein] (PMID 17150331)
- [PCI 5002 co-treated with Zinc] results in increased expression of IL11 mRNA (PMID 18593933)
- [Zinc co-treated with Tetradecanoylphorbol Acetate] affects the expression of IL12RB2 mRNA (PMID 16979875)
- IL1A protein affects the metabolism of Zinc (PMID 2458983)
- IL1A protein results in increased abundance of Zinc (PMID 9278552)
- IL1A protein results in increased uptake of Zinc (PMID 1502195)
- Zinc promotes the reaction [IL1A protein results in increased expression of MT2A mRNA] (PMID 1502195)
- IL1B protein results in increased uptake of Zinc (PMID 1502195)
- IL6 promoter polymorphism affects the reaction [Zinc results in decreased expression of IL1B mRNA] (PMID 18316168)
- Mitomycin affects the reaction [IL1B protein results in increased uptake of Zinc] (PMID 1502195)
- MT1A gene polymorphism affects the reaction [Zinc results in decreased expression of IL1B mRNA] (PMID 18316168)
- [Zinc co-treated with Lipopolysaccharides] results in increased expression of IL1B mRNA (PMID 16434472)
- Zinc deficiency promotes the reaction [Tetradecanoylphorbol Acetate results in increased expression of IL1B protein] (PMID 12812920)
- Zinc inhibits the reaction [Lipopolysaccharides results in increased expression of and results in increased secretion of IL1B protein] (PMID 21035309)
- Zinc inhibits the reaction [Lipopolysaccharides results in increased expression of IL1B mRNA] (PMID 15451058, 18674741)
- Zinc inhibits the reaction [Tetradecanoylphorbol Acetate results in increased expression of and results in increased secretion of IL1B protein] (PMID 21035309)
- Zinc promotes the reaction [IL1B protein results in increased expression of MT2A mRNA] (PMID 1502195)
- IL6 promoter polymorphism affects the reaction [Zinc results in decreased expression of IL1R2 mRNA] (PMID 18316168)
- MT1A gene polymorphism affects the reaction [Zinc results in decreased expression of IL1R2 mRNA] (PMID 18316168)
- [Zinc co-treated with Tetradecanoylphorbol Acetate] affects the expression of IL1RAP mRNA (PMID 16979875)
- [Zinc co-treated with Tetradecanoylphorbol Acetate] affects the expression of IL1RAPL2 mRNA (PMID 16979875)
- Zinc deficiency affects the reaction [[Tetradecanoylphorbol Acetate co-treated with Ionomycin] results in increased expression of IL2 mRNA] (PMID 12812920)
- [Zinc co-treated with Tetradecanoylphorbol Acetate] affects the expression of IL2RA mRNA (PMID 16979875)
- [Zinc co-treated with Tetradecanoylphorbol Acetate] affects the expression of IL3 mRNA (PMID 16979875)
- [Zinc co-treated with Tetradecanoylphorbol Acetate] affects the expression of IL4 mRNA (PMID 16979875)
- IL6 gene SNP affects the abundance of Zinc (PMID 16513158)
- IL6 promoter polymorphism affects the reaction [Zinc results in decreased expression of IL6 mRNA] (PMID 18316168, 18316168)
- IL6 promoter polymorphism affects the reaction [Zinc results in decreased expression of IL6 protein] (PMID 18215484, 18215484)
- IL6 promoter polymorphism affects the reaction [Zinc results in decreased expression of LEP mRNA] (PMID 18316168)
- IL6 promoter SNP affects the abundance of Zinc (PMID 21333594)
- IL6 protein results in increased uptake of Zinc (PMID 20471814)
- MT1A gene polymorphism affects the reaction [Zinc results in decreased expression of IL6 mRNA] (PMID 18316168)
- MT1A gene polymorphism affects the reaction [Zinc results in decreased expression of IL6 protein] (PMID 18215484)
- [Zinc co-treated with Aluminum] results in increased expression of IL6 protein (PMID 27816692)
- [Zinc co-treated with Copper co-treated with Aluminum] results in increased expression of IL6 protein (PMID 27816692)
- Zinc deficiency promotes the reaction [Lipopolysaccharides results in increased expression of IL6 mRNA] (PMID 30635848)
- Zinc inhibits the reaction [TNF protein results in increased secretion of IL6 protein] (PMID 16606632)
- [PCI 5002 co-treated with Zinc] results in increased expression of IL6R mRNA (PMID 18593933)
- [Zinc co-treated with Tetradecanoylphorbol Acetate] affects the expression of IL6R mRNA (PMID 16979875)
- Zinc inhibits the reaction [TNF protein results in increased secretion of IL6ST protein] (PMID 16606632)
- [Zinc co-treated with Tetradecanoylphorbol Acetate] affects the expression of IL9R mRNA (PMID 16979875)
- [PCI 5002 co-treated with Zinc] results in increased expression of ING1 mRNA (PMID 18593933)
- [PCI 5002 co-treated with Zinc] results in increased expression of INHBA mRNA (PMID 18593933)
- [PCI 5002 co-treated with Zinc] results in increased expression of INPP1 mRNA (PMID 18593933)
- [PCI 5002 co-treated with Zinc] results in increased expression of INPP4A mRNA (PMID 18593933)
- [PCI 5002 co-treated with Zinc] results in increased expression of INPP4B mRNA (PMID 18593933)
- [PCI 5002 co-treated with Zinc] results in increased expression of INSIG1 mRNA (PMID 18593933)
- [PCI 5002 co-treated with Zinc] results in increased expression of IP6K2 mRNA (PMID 18593933)
- [PCI 5002 co-treated with Zinc] results in increased expression of IRAK1BP1 mRNA (PMID 18593933)
- [PCI 5002 co-treated with Zinc] results in increased expression of IRAK2 mRNA (PMID 18593933)
- [Zinc co-treated with Tetradecanoylphorbol Acetate] affects the expression of IRAK3 mRNA (PMID 16979875)
- [PCI 5002 co-treated with Zinc] results in increased expression of IRF1 mRNA (PMID 18593933)
- [PCI 5002 co-treated with Zinc] results in increased expression of ISCA1 mRNA (PMID 18593933)
- [PCI 5002 co-treated with Zinc] results in increased expression of ISL2 mRNA (PMID 18593933)
- [PCI 5002 co-treated with Zinc] results in increased expression of ITCH mRNA (PMID 18593933)
- [Zinc co-treated with pyrithione] inhibits the reaction [N,N,N',N'-tetrakis(2-pyridylmethyl)ethylenediamine promotes the reaction [Calcitriol results in increased expression of ITGAM protein]] (PMID 20089671)
- [Zinc co-treated with Tetradecanoylphorbol Acetate] affects the expression of ITGAX mRNA (PMID 16979875)
- [Zinc co-treated with Tetradecanoylphorbol Acetate] affects the expression of ITGB6 mRNA (PMID 16979875)
- ITIH1 protein binds to Zinc (PMID 23896426)
- ITIH2 protein binds to Zinc (PMID 23896426)
- ITIH3 protein binds to Zinc (PMID 23896426)
- ITIH4 protein binds to Zinc (PMID 23896426)
- [PCI 5002 co-treated with Zinc] results in increased expression of ITPRIP mRNA (PMID 18593933)
- [PCI 5002 co-treated with Zinc] results in increased expression of JARID2 mRNA (PMID 18593933)
- JCHAIN protein binds to Zinc (PMID 23896426)
- [PCI 5002 co-treated with Zinc] results in increased expression of JDP2 mRNA (PMID 18593933)
- [PCI 5002 co-treated with Zinc] results in increased expression of JMJD1C mRNA (PMID 18593933)
- [PCI 5002 co-treated with Zinc] results in increased expression of JMJD6 mRNA (PMID 18593933)
- [PCI 5002 co-treated with Zinc] results in increased expression of JMY mRNA (PMID 18593933)
- [PCI 5002 co-treated with Zinc] results in increased expression of JOSD1 mRNA (PMID 18593933)
- N,N,N',N'-tetrakis(2-pyridylmethyl)ethylenediamine inhibits the reaction [Zinc results in increased activity of JUN protein] (PMID 16606632)
- [PCI 5002 co-treated with Zinc] results in increased expression of JUN mRNA (PMID 18593933)
- [PCI 5002 co-treated with Zinc] results in increased expression of JUNB mRNA (PMID 18593933)
- [PCI 5002 co-treated with Zinc] results in increased expression of JUND mRNA (PMID 18593933)
- JUP protein binds to Zinc (PMID 23896426)
- [PCI 5002 co-treated with Zinc] results in increased expression of KBTBD2 mRNA (PMID 18593933)
- [PCI 5002 co-treated with Zinc] results in increased expression of KCNG3 mRNA (PMID 18593933)
- [PCI 5002 co-treated with Zinc] results in increased expression of KCTD5 mRNA (PMID 18593933)
- [PCI 5002 co-treated with Zinc] results in increased expression of KDM2A mRNA (PMID 18593933)
- [PCI 5002 co-treated with Zinc] results in increased expression of KDM4C mRNA (PMID 18593933)
- [PCI 5002 co-treated with Zinc] results in increased expression of KDM6B mRNA (PMID 18593933)
- [PCI 5002 co-treated with Zinc] results in increased expression of KDM7A mRNA (PMID 18593933)
- [Zinc co-treated with Tetradecanoylphorbol Acetate] affects the expression of KIF20A mRNA (PMID 16979875)
- [PCI 5002 co-treated with Zinc] results in increased expression of KLF10 mRNA (PMID 18593933)
- [PCI 5002 co-treated with Zinc] results in increased expression of KLF11 mRNA (PMID 18593933)
- [Zinc co-treated with Tetradecanoylphorbol Acetate] affects the expression of KLF12 mRNA (PMID 16979875)
- [PCI 5002 co-treated with Zinc] results in increased expression of KLF13 mRNA (PMID 18593933)
- [PCI 5002 co-treated with Zinc] results in increased expression of KLF2 mRNA (PMID 18593933)
- [PCI 5002 co-treated with Zinc] results in increased expression of KLF3 mRNA (PMID 18593933)
- [PCI 5002 co-treated with Zinc] results in increased expression of KLF4 mRNA (PMID 18593933)
- [PCI 5002 co-treated with Zinc] results in increased expression of KLF6 mRNA (PMID 18593933)
- [PCI 5002 co-treated with Zinc] results in increased expression of KLHL18 mRNA (PMID 18593933)
- [PCI 5002 co-treated with Zinc] results in increased expression of KLHL21 mRNA (PMID 18593933)
- [PCI 5002 co-treated with Zinc] results in increased expression of KLHL24 mRNA (PMID 18593933)
- [PCI 5002 co-treated with Zinc] results in increased expression of KLHL25 mRNA (PMID 18593933)
- Zinc affects the reaction [SEMG2 protein binds to KLK3 protein] (PMID 17253189)
- SEMG1 protein inhibits the reaction [Zinc results in decreased activity of KLK5 protein] (PMID 16517595)
- SEMG2 protein inhibits the reaction [Zinc results in decreased activity of KLK5 protein] (PMID 16517595)
- KLKB1 protein binds to Zinc (PMID 23896426)
- KNG1 protein binds to Zinc (PMID 23896426)
- [PCI 5002 co-treated with Zinc] results in increased expression of KRCC1 mRNA (PMID 18593933)
- KRT1 protein binds to Zinc (PMID 23896426)
- KRT10 protein binds to Zinc (PMID 23896426)
- KRT14 protein binds to Zinc (PMID 23896426)
- KRT16 protein binds to Zinc (PMID 23896426)
- KRT2 protein binds to Zinc (PMID 23896426)
- KRT5 protein binds to Zinc (PMID 23896426)
- KRT6A protein binds to Zinc (PMID 23896426)
- KRT9 protein binds to Zinc (PMID 23896426)
- [Zinc co-treated with Tetradecanoylphorbol Acetate] affects the expression of LAMB1 mRNA (PMID 16979875)
- [PCI 5002 co-treated with Zinc] results in increased expression of LARP1B mRNA (PMID 18593933)
- [PCI 5002 co-treated with Zinc] results in increased expression of LARP4B mRNA (PMID 18593933)
- N,N,N',N'-tetrakis(2-pyridylmethyl)ethylenediamine inhibits the reaction [Zinc binds to LATS1 protein] (PMID 35027733)
- Zinc binds to and affects the folding of LATS1 protein (PMID 35027733)
- N,N,N',N'-tetrakis(2-pyridylmethyl)ethylenediamine inhibits the reaction [Zinc binds to LATS2 protein] (PMID 35027733)
- [PCI 5002 co-treated with Zinc] results in increased expression of LATS2 mRNA (PMID 18593933)
- LBP protein binds to Zinc (PMID 23896426)
- [PCI 5002 co-treated with Zinc] results in increased expression of LDLR mRNA (PMID 18593933)
- [PCI 5002 co-treated with Zinc] results in increased expression of LENG8 mRNA (PMID 18593933)
- LEP gene mutant form results in decreased abundance of Zinc (PMID 10965932)
- MT1A gene polymorphism affects the reaction [Zinc results in decreased expression of LEP mRNA] (PMID 18316168)
- [Zinc co-treated with Tetradecanoylphorbol Acetate] affects the expression of LIF mRNA (PMID 16979875)
- sodium arsenite inhibits the reaction [Zinc binds to LIG3 protein] (PMID 36087615)
- [PCI 5002 co-treated with Zinc] results in increased expression of LINC00304 mRNA (PMID 18593933)
- [Zinc co-treated with Tetradecanoylphorbol Acetate] affects the expression of LMO7 mRNA (PMID 16979875)
- [PCI 5002 co-treated with Zinc] results in increased expression of LRIF1 mRNA (PMID 18593933)
- [PCI 5002 co-treated with Zinc] results in increased expression of LRRC8A mRNA (PMID 18593933)
- [PCI 5002 co-treated with Zinc] results in increased expression of LRRC8C mRNA (PMID 18593933)
- [PCI 5002 co-treated with Zinc] results in increased expression of LUC7L mRNA (PMID 18593933)
- [PCI 5002 co-treated with Zinc] results in increased expression of MAD2L1BP mRNA (PMID 18593933)
- [PCI 5002 co-treated with Zinc] results in increased expression of MAFB mRNA (PMID 18593933)
- [PCI 5002 co-treated with Zinc] results in increased expression of MAFF mRNA (PMID 18593933)
- [PCI 5002 co-treated with Zinc] results in increased expression of MAFG mRNA (PMID 18593933)
- [PCI 5002 co-treated with Zinc] results in increased expression of MAFK mRNA (PMID 18593933)
- [PCI 5002 co-treated with Zinc] results in increased expression of MAMLD1 mRNA (PMID 18593933)
- [PCI 5002 co-treated with Zinc] results in increased expression of MAP1LC3B mRNA (PMID 18593933)
- Zinc inhibits the reaction [mono-(2-ethylhexyl)phthalate results in decreased phosphorylation of MAP2K1 protein] (PMID 35841924)
- Zinc inhibits the reaction [mono-(2-ethylhexyl)phthalate results in decreased phosphorylation of MAP2K2 protein] (PMID 35841924)
- [PCI 5002 co-treated with Zinc] results in increased expression of MAP2K3 mRNA (PMID 18593933)
- [PCI 5002 co-treated with Zinc] results in increased expression of MAP3K14 mRNA (PMID 18593933)
- 2-(2-amino-3-methoxyphenyl)-4H-1-benzopyran-4-one inhibits the reaction [Zinc results in increased phosphorylation of MAPK1 protein] (PMID 15880691)
- 2-dimethylamino-4,5,6,7-tetrabromo-1H-benzimidazole inhibits the reaction [Zinc results in increased phosphorylation of MAPK1 protein] (PMID 22317921)
- 4-((3-bromophenyl)amino)-6,7-dimethoxyquinazoline inhibits the reaction [Zinc results in increased phosphorylation of MAPK1 protein] (PMID 12915106)
- [bisindolylmaleimide I co-treated with Wortmannin] inhibits the reaction [Zinc results in increased phosphorylation of MAPK1 protein] (PMID 20522546)
- bisindolylmaleimide I inhibits the reaction [Zinc results in increased phosphorylation of MAPK1 protein] (PMID 20522546)
- [Clioquinol co-treated with Zinc] results in increased phosphorylation of MAPK1 protein (PMID 16648635)
- TP53 protein inhibits the reaction [Zinc results in increased phosphorylation of MAPK1 protein] (PMID 15880691)
- U 0126 inhibits the reaction [Zinc results in increased phosphorylation of MAPK1 protein] (PMID 20522546)
- Wortmannin inhibits the reaction [Zinc results in increased phosphorylation of MAPK1 protein] (PMID 20522546)
- YM-254890 inhibits the reaction [Zinc results in increased phosphorylation of MAPK1 protein] (PMID 20522546)
- Zinc inhibits the reaction [mono-(2-ethylhexyl)phthalate results in decreased phosphorylation of MAPK1 protein] (PMID 35841924)
- 2-(2-amino-3-methoxyphenyl)-4H-1-benzopyran-4-one inhibits the reaction [Zinc results in increased phosphorylation of MAPK3 protein] (PMID 15880691)
- 2-dimethylamino-4,5,6,7-tetrabromo-1H-benzimidazole inhibits the reaction [Zinc results in increased phosphorylation of MAPK3 protein] (PMID 22317921)
- 4-((3-bromophenyl)amino)-6,7-dimethoxyquinazoline inhibits the reaction [Zinc results in increased phosphorylation of MAPK3 protein] (PMID 12915106)
- [bisindolylmaleimide I co-treated with Wortmannin] inhibits the reaction [Zinc results in increased phosphorylation of MAPK3 protein] (PMID 20522546)
- bisindolylmaleimide I inhibits the reaction [Zinc results in increased phosphorylation of MAPK3 protein] (PMID 20522546)
- [Clioquinol co-treated with Zinc] results in increased phosphorylation of MAPK3 protein (PMID 16648635)
- TP53 protein inhibits the reaction [Zinc results in increased phosphorylation of MAPK3 protein] (PMID 15880691)
- U 0126 inhibits the reaction [Zinc results in increased phosphorylation of MAPK3 protein] (PMID 20522546)
- Wortmannin inhibits the reaction [Zinc results in increased phosphorylation of MAPK3 protein] (PMID 20522546)
- YM-254890 inhibits the reaction [Zinc results in increased phosphorylation of MAPK3 protein] (PMID 20522546)
- Zinc inhibits the reaction [mono-(2-ethylhexyl)phthalate results in decreased phosphorylation of MAPK3 protein] (PMID 35841924)
- [Clioquinol co-treated with Zinc] results in increased phosphorylation of MAPK8 protein (PMID 16648635)
- [PCI 5002 co-treated with Zinc] results in increased expression of MARCHF6 mRNA (PMID 18593933)
- [PCI 5002 co-treated with Zinc] results in increased expression of MARK3 mRNA (PMID 18593933)
- [PCI 5002 co-treated with Zinc] results in increased expression of MAT2A mRNA (PMID 18593933)
- [PCI 5002 co-treated with Zinc] results in increased expression of MBD6 mRNA (PMID 18593933)
- [Zinc co-treated with Tetradecanoylphorbol Acetate] affects the expression of MBL2 mRNA (PMID 16979875)
- [PCI 5002 co-treated with Zinc] results in increased expression of MBOAT7 mRNA (PMID 18593933)
- [PCI 5002 co-treated with Zinc] results in increased expression of MBP mRNA (PMID 18593933)
- [PCI 5002 co-treated with Zinc] results in increased expression of MCL1 mRNA (PMID 18593933)
- MCOLN1 protein affects the abundance of Zinc (PMID 20864526)
- Zinc binds to and results in increased folding of MDM2 protein (PMID 16965791)
- Zinc promotes the reaction [MDM2 protein binds to MDM2 protein] (PMID 16965791)
- Zinc promotes the reaction [MDM2 protein binds to MDM4 protein] (PMID 16965791)
- [PCI 5002 co-treated with Zinc] results in decreased expression of MED13L mRNA (PMID 18593933)
- [PCI 5002 co-treated with Zinc] results in increased expression of MED17 mRNA (PMID 18593933)
- [PCI 5002 co-treated with Zinc] results in increased expression of MED26 mRNA (PMID 18593933)
